# Probable tRNA sulfurtransferase (gene THII, UniProt Q1JCG0, HMDBP12319); also called Sulfur carrier protein ThiS sulfurtransferase, Thiamine biosynthesis protein ThiI, tRNA 4-thiouridine synthase

Organism: Streptococcus pyogenes MGAS2096
EC: 2.8.1.4
Specific function: Catalyzes the ATP-dependent transfer of a sulfur to tRNA to produce 4-thiouridine in position 8 of tRNAs, which functions as a near-UV photosensor. Also catalyzes the transfer of sulfur to the sulfur carrier protein ThiS, forming ThiS-thiocarboxylate. This is a step in the synthesis of thiazole, in the thiamine biosynthesis pathway. The sulfur is donated as persulfide by IscS.
Domains: ThiI (PF02568), THUMP (PF02926)

## Associated metabolites
4-Thiouridine

## Pathways
Biosynthesis of cofactors (map01240); Sulfur relay system (map04122); thiamine diphosphate biosynthesis; Thiamine metabolism (map00730)

## Gene Ontology
Biological process: thiamine diphosphate biosynthetic process; thiamine biosynthetic process; tRNA thio-modification
Cellular component: cytoplasm
Molecular function: sulfurtransferase activity; ATP binding; tRNA adenylyltransferase activity; tRNA binding

## References
PMID 16636287